Curated chemical-gene interactions, Comparative Toxicogenomics Database
Organism: Mus musculus

Interactions in context:
- the compound binds to and results in increased activity of NR1I2 protein (PMID 33049310)
- the compound binds to and results in increased activity of PPARG protein (PMID 33049310)

Compound: dimethomorph (MeSH C076154)
